Pathway figure: Biochemical and Molecular Aspects of Phosphorus Limitation in Diatoms and Their Relationship with Biomolecule Accumulation
Paper: Biochemical and Molecular Aspects of Phosphorus Limitation in Diatoms and Their Relationship with Biomolecule Accumulation. José Pablo Lovio-Fragoso, et al. Biology (Basel). 2021 Jul;10(7):565. PMC8301168, F2

Caption: Hypothetical model of the changes in carbon flux of diatoms in P-limiting conditions. The red arrows indicate the main carbon flow. The (?) symbol indicates an unknown pathway. PS: polysaccharides. UDP-Glc: uridine diphosphate glucose. G6P: glucose-6-phosphate. F6P: fructose-6-phosphate. G3P: glyceraldehyde-3-phosphate. R5P: ribose-5-phosphate. TCA: tricarboxylic acid cycle. NADPH: nicotinamide adenine dinucleotide phosphate. This image was designed by referencing the report of Brembu []. Created with Biorender (https://biorender.com/, accessed on 26 April 2021).
